Reaction: H(+) (MNXM1) [side 1] + ADP (MNXM40333) [side 1] + xylogalacturonan (MNXM732723) [side 1] + phosphate (MNXM9) [side 1] = ATP (MNXM3) [side 1] + xylogalacturonan (MNXM732723) [side 2] + H2O (WATER) [side 1]
Mass and charge balanced. Transport between compartments.
Compounds:
- H(+) (MNXM1; mnx:PROTON), H, charge 1, SMILES [H+]
- ADP (MNXM40333; chebi:456216), C10H12N5O10P2, charge -3, SMILES NC1=NC=NC2=C1N=CN2[C@@H]1O[C@H](COP(=O)([O-])OP(=O)([O-])[O-])[C@@H](O)[C@H]1O
- xylogalacturonan (MNXM732723; seedM:cpd28726)
- phosphate (MNXM9; chebi:43474), HO4P, charge -2, SMILES [H]OP(=O)([O-])[O-]
- ATP (MNXM3; chebi:30616), C10H12N5O13P3, charge -4, SMILES NC1=NC=NC2=C1N=CN2[C@@H]1O[C@H](COP(=O)([O-])OP(=O)([O-])OP(=O)([O-])[O-])[C@@H](O)[C@H]1O
- H2O (WATER; mnx:WATER), H2O, charge 0, SMILES [H]O[H]

The same reaction in each source database:
- ModelSEED: H2O [inside] + ATP [inside] + xylogalacturonan [outside] = ADP [inside] + Phosphate [inside] + H+ [inside] + xylogalacturonan [inside]

Names: TRANS-RXNAVI-26732.ce.brachyexp.CPD-10235_CPD-10235

Source identifiers: ModelSEED rxn29745
MetaNetX MNXR178965
